Organism: Homo sapiens
EC: 1.1.1.37
Copies in the complex: 2

Reactions catalysed:
Malic acid + NAD <=> Oxalacetic acid + NADH + Hydrogen Ion

Enzyme or complex: Malate dehydrogenase, mitochondrial (MDH2, UniProt P40926)